GANC (Homo sapiens): relations recorded in Comparative Toxicogenomics Database

GANC is affected by 2-palmitoylglycerol [PMID 37199045]; N(alpha)-methyl-L-tryptophan [PMID 31054353]; butanal [PMID 26079696]; cisplatin [PMID 27392435]; cyclosporin A [PMID 27989131]; doxorubicin [PMID 29803840]; methyl methanesulfonate [PMID 23649840]; rotenone [PMID 29955902]; sunitinib [PMID 31533062]; valproic acid [PMID 25979313].